Pathway figure: Molecular and cellular signaling of intestinal tuft cells in response to infections
Paper: Regulation of the tuft cell-ILC2 circuit in intestinal mucosal immunity. Kaiyu Shang, et al. Front Immunol. 2025;16(NA). PMC12066627, F1
Possible Homo sapiens genes, matched automatically to the figure's text: IL25, PLCG2, SPIB, CHAT

Caption: Molecular and cellular signaling of intestinal tuft cells in response to infections. (by Figdraw 2.0). Left panels: Tuft cell detection of bacterial and viral infections. Upper left: Overview of tuft cells recognizing bacterial and viral pathogens. Lower left: Magnified view of molecular mechanisms. Bacterial metabolite N-C11-G from Shigella is recognized by Vmn2r26 GPCR expressed on tuft cells, activating PLCγ2-Ca2+ signaling pathway. This leads to PGs production and SpiB-induced tuft cell hyperplasia. Norovirus binds to CD300lf receptors on tuft cells, leading to viral replication. Rotavirus triggers tuft cell activation through an unknown receptor, resulting in ISG expression that contributes to antiviral defense. Enteroviruses upregulate IL-25 expression and induce tuft cell expansion through folate metabolism, but it is uncertain whether it activates type 2 immune responses. Right panels: Tuft cell-mediated response to parasitic infections. Upper right: Overview of tuft cells in anti-parasitic immunity. Tuft cells detect parasite metabolites and produce IL-25 and LTs, which activate ILC2 to secrete IL-13. IL-13 binds to IL4Rα on intestinal stem cells, promoting differentiation into tuft cells and goblet cells. Goblet cells secrete mucus to aid in parasite clearance, establishing the tuft cell-ILC2 circuit. However, PGs counteract IL-13 effects. Moreover, tuft cells secrete Ach which can directly inhibit helminth reproduction or act on adjacent epithelial cells, inducing chloride secretion followed by water secretion, thereby promoting worm expulsion. Lower right: Magnified view of molecular mechanisms. Succinate binds to Sucnr1, while TAS2R and TAS3R, all GPCRs, detect other parasite-derived metabolites. Receptor activation triggers phospholipase C (PLCβ/γ), converting PIP2 to IP3 and DAG, leading to increased intracellular Ca2+ and Trpm5 channel opening. This cascade results in IL-25 release, enhanced ChAT expression, and activation of eicosanoid pathway-related proteins (COX1, COX2, and ALOX5). Adapted from Seminars in Cell & Developmental Biology, Vol. 150-151, Bas J, Jay P, Gerbe F, Intestinal tuft cells: Sentinels, what else?, Pages 35-42, Copyright (2023), with permission from Elsevier
